Didanosine
Felis catus, Comparative Toxicogenomics Database, MeSH D016049

Didanosine results in decreased expression of mRNA:
- BDNF, COX1 (PMID 17616550)

Didanosine results in decreased expression of protein:
- COX1 (PMID 17616550)
